# anabaenopeptin synthetase AptC
KEGG ortholog K28596
Symbol: aptC
